Reaction: 2,5-Diaminopyrimidine nucleoside triphosphate <-> 2,5-Diamino-6-(5'-triphosphoryl-3',4'-trihydroxy-2'-oxopentyl)- amino-4-oxopyrimidine (SABIO-RK)